Organism: Homo sapiens
Type: enzyme
Location: Single-pass membrane protein; Mitochondrion inner membrane; Matrix side
General function: Involved in NADH dehydrogenase (ubiquinone) activity
Specific function: Accessory subunit of the mitochondrial membrane respiratory chain NADH dehydrogenase (Complex I), that is believed not to be involved in catalysis. Complex I functions in the transfer of electrons from NADH to the respiratory chain. The immediate electron acceptor for the enzyme is believed to be ubiquinone

## Associated metabolites
NADH

## References
PMID 14702039, PMID 15489334, PMID 9653160, PMID 9425316

Protein: NADH dehydrogenase [ubiquinone] 1 subunit C1, mitochondrial (gene NDUFC1, UniProt O43677, HMDBP00168, locus 4q31.1); also called CI-KFYI, Complex I-KFYI, NADH-ubiquinone oxidoreductase KFYI subunit